Pathway figure: Major pathways for the metabolism of IFO
Paper: Hydroxylation and N-Dechloroethylation of Ifosfamide and Deuterated Ifosfamide by the Human Cytochrome P450s and Their Commonly Occurring Polymorphisms. Diane M. Calinski, et al. Drug Metab Dispos. 2015 Jul;43(7):1084-1090. PMC4468438, F1
Possible Homo sapiens genes, matched automatically to the figure's text: CYP3A4, CYP3A5, CYP2B6, CYP2C9, CYP2C19

Caption: The major pathways for the metabolism of IFO. The therapeutic activation pathway is depicted vertically. The hydroxylation of IFO occurs on the 4′ carbon and is catalyzed by multiple P450s as indicated. Once hydroxylated, the drug exists in equilibrium with the open ring form of the compound, aldoifosfamide. Aldoifosfamide undergoes spontaneous β-elimination to produce isophosphoramide mustard and acrolein in equimolar amounts. The inactivation pathway of IFO is depicted horizontally. Numerous P450s can catalyze the N-dechloroethylation of IFO as indicated in the figure. N-dechloroethylation can occur at the 2′ or the 3′ carbons resulting in the formation of dechloroethylifosfamide and chloroacetaldehyde, both of which are toxic.
